Regulator: EDVP
Type: complex
Organism: Homo sapiens
Identifier: SIGNOR-C530
Members: UBR5, DDB1, DCAF1

Targets:
1. EDVP (complex) destabilizes KATNA1 by polyubiquitination. PMID 19287380